Relations of Homo sapiens L-dopa zwitterion in HumanCyc, through Pathway Commons
The pairs below are inferred automatically from reactions and complexes. Any citations are for those, not for the pair itself.

L-dopa zwitterion is produced from 2-S-cysteinyl-DOPA [PMID 10490271, 10806337, 10952395, 12049796, 12950733, 18435615 and 1 more]; Cysteinyldopa [PMID 10490271, 10806337, 10952395, 12049796, 12950733, 18435615 and 1 more].
L-dopa zwitterion is used to produce L-dopaquinone zwitterion.